MNXR119675: aryl-aldehyde dehydrogenase

Reaction: syringaldehyde (MNXM109129) + NAD(+) (MNXM8) + H2O (WATER) = NADH (MNXM10) + syringate (MNXM12975) + 2 H(+) (MNXM1)
Mass and charge balanced.
Compounds:
- syringaldehyde (MNXM109129; chebi:67380), C9H10O4, charge 0, SMILES COC1=CC(C=O)=CC(OC)=C1O
- NAD(+) (MNXM8; chebi:57540), C21H26N7O14P2, charge -1, SMILES NC(=O)C1=CC=C[N+]([C@@H]2O[C@H](COP(=O)([O-])OP(=O)([O-])OC[C@H]3O[C@@H](N4C=NC5=C4N=CN=C5N)[C@H](O)[C@@H]3O)[C@@H](O)[C@H]2O)=C1
- H2O (WATER; mnx:WATER), H2O, charge 0, SMILES [H]O[H]
- NADH (MNXM10; chebi:57945), C21H27N7O14P2, charge -2, SMILES NC(=O)C1=CN([C@@H]2O[C@H](COP(=O)([O-])OP(=O)([O-])OC[C@H]3O[C@@H](N4C=NC5=C4N=CN=C5N)[C@H](O)[C@@H]3O)[C@@H](O)[C@H]2O)C=CC1
- syringate (MNXM12975; chebi:132111), C9H9O5, charge -1, SMILES COC1=CC(C(=O)[O-])=CC(OC)=C1O
- H(+) (MNXM1; mnx:PROTON), H, charge 1, SMILES [H+]
EC numbers: 1.2.1.29 (aryl-aldehyde dehydrogenase)

The same reaction in each source database:
- MetaCyc RXN-15855: syringaldehyde + NAD+ + H2O => syringate + NADH + 2 H+
- ModelSEED rxn40999: H2O + NAD + syringaldehyde = NADH + 2 H+ + Syringic acid
